MNXR175081: xenobiotic-transporting ATPase

Reaction: lincomycin (MNXM1364517) [side 1] + H(+) (MNXM1) [side 2] + ADP (MNXM40333) [side 2] + phosphate (MNXM9) [side 2] = lincomycin (MNXM1364517) [side 2] + ATP (MNXM3) [side 2] + H2O (WATER) [side 2]
Mass and charge balanced. Transport between compartments.
EC numbers: 3.6.3.44 (Transferred entry: 7.6.2.2)

The same reaction in each source database:
- ModelSEED rxn18778 (xenobiotic-transporting ATPase; 3.6.3.44-RXN.ce.metaexp.CPD-13893_CPD-13893; ATP phosphohydrolase (steroid-exporting); ATP phosphohydrolase (xenobiotic-exporting); MDR protein; P-glycoprotein; PDR protein; multidrug-resistance protein; pleiotropic-drug-resistance protein; steroid-transporting ATPase): H2O [inside] + ATP [inside] + lincomycin A [inside] = ADP [inside] + Phosphate [inside] + H+ [inside] + lincomycin A [outside]
